Pathway: CTP biosynthesis via salvage pathway
Organism: Mycoplasmoides pneumoniae (strain ATCC 29342 / M129 / Subtype 1) (Mycoplasma pneumoniae)

Class: Pyrimidine metabolism

Sub-pathway: CTP from cytidine
Step 1 of 3: Uridine kinase, gene udk (MPN_561), UniProt P75217, EC 2.7.1.48
  uridine + ATP = UMP + ADP + H(+) [RHEA:16825]
  cytidine + ATP = CMP + ADP + H(+) [RHEA:24674]
  Location: Cytoplasm
